chlorotetracycline biosynthesis (MetaCyc pathway; reactions matched in BKMS-react)

1. tetracycline + FADH2 + chloride + O2 + H+ = 7-chlorotetracycline + FAD + 2 H2O
   enzyme: tetracycline 7-halogenase (EC 1.14.19.49)
   note: natural substrates
   ids: MetaCyc RXN-17996; BRENDA BR51837
Gene names in square brackets are Swiss-Prot proteins with that EC number.